Reaction: CDP diacylglycerol(plasmodium,C16:0,C18:1) (MNXM1092674) + diphosphate (MNXM11) = Phosphatidic acid(plasmodium,C16:0,C18:1) (MNXM1093597) + CTP (MNXM1103718)
Not balanced or not checked.

The same reaction in each source database:
- BiGG: Diphosphate + CDP diacylglycerol(plasmodium,C16:0,C18:1) = CTP C9H12N3O14P3 + H+ + Phosphatidic acid(plasmodium,C16:0,C18:1)

Names: Phosphatidate cytidyly transferase(C16:0,C18:1)

Source identifiers: BiGG CDS_16_0_18_4
MetaNetX MNXR155121
